One subsystem of Ponce-de-Léon2013 - Genome scale metabolic model for Blattabacterium cuenoti (iMP240) (BioModels MODEL1311070000), a genome-scale metabolic model of Blattabacterium cuenoti: 5 reactions and 7 genes.

1. acetyl-CoA carboxylase, reversible reaction, EC 6.4.1.2
   Acetyl-CoA_C23H34N7O17P3S + ATP_C10H12N5O13P3 + Bicarbonate_CHO3 -> ADP_C10H12N5O10P2 + H+_H + Malonyl-CoA_C24H33N7O19P3S + Phosphate_HO4P  (cytosol)
   Genes: BLBBGE_154 and BLBBGE_516 and BLBBGE_517 and BLBBGE_477

2. beta-ketoacyl-ACP synthase (3), EC 2.3.1.180
   Acetyl-CoA_C23H34N7O17P3S + H+_H + Malonyl-[acyl-carrier protein]_C14H22N2O10PRS -> Acetoacetyl-ACP_C15H25N2O9PRS + CO2_CO2 + Coenzyme A_C21H32N7O16P3S  (cytosol)
   Genes: BLBBGE_111

3. Malonyl-CoA-ACP transacylase, EC 2.3.1.39
   acyl carrier protein_C11H21N2O7PRS + Malonyl-CoA_C24H33N7O19P3S -> Coenzyme A_C21H32N7O16P3S + Malonyl-[acyl-carrier protein]_C14H22N2O10PRS  (cytosol)
   Genes: BLBBGE_538

4. Phosphatidylserine syntase (n-C12:0), EC 2.7.8.8
   CDP-1,2-didodecanoylglycerol_C36H63N3O15P2 + L-Serine_C3H7NO3 -> CMP_C9H12N3O8P + H+_H + phosphatidylserine (didodecanoyl, n-C12:0)_C30H57N1O10P1  (cytosol)
   Genes: BLBBGE_532

5. Phosphatidylserine syntase (n-C16:0), EC 2.7.8.8
   CDP-1,2-dihexadecanoylglycerol_C44H79N3O15P2 + L-Serine_C3H7NO3 -> CMP_C9H12N3O8P + H+_H + phosphatidylserine (dihexadecanoyl, n-C16:0)_C38H73N1O10P1  (cytosol)
   Genes: BLBBGE_532

Subsystem: Membrane Lipid Metabolism